# C1b-C2b:*-*:C1a+C1b-C1a+C2b; C1b-C2b:*-*:C1b+C1b-C1b+C2b
KEGG reaction class RC03322 (atom-type changes at the reaction centre, the different atoms and the matched atoms)

Substrate-product pairs:
Palmitoyl-CoA / (14E)-Hexadec-14-enoyl-CoA
Palmitoyl-CoA / (14Z)-Hexadec-14-enoyl-CoA

Reactions:
Palmitoyl-CoA + 2 Ferrocytochrome b5 + Oxygen + 2 H+ <=> (14E)-Hexadec-14-enoyl-CoA + 2 Ferricytochrome b5 + 2 H2O (R11011)
Palmitoyl-CoA + 2 Ferrocytochrome b5 + Oxygen + 2 H+ <=> (14Z)-Hexadec-14-enoyl-CoA + 2 Ferricytochrome b5 + 2 H2O (R11012)
